MNXR102923: Phospholipid: diacylglycerol acyltransferase (18:1(11Z))

Reaction: 1-octadec-9-enoyl-sn-glycerol 3-phosphate (MNXM145555) + Triacylglycerol (18:0/18:1(9Z)/18:1(11Z)) (MNXM728761) = 1,2-Diacyl-sn-glycerol (1-octadecanoyl,2-(9Z)-octadecenoyl, 18:0/18:1(9Z)) (MNXM145575) + 1-(9Z)-octadecenoyl,2-(11Z)-octadecenoyl-sn-glycerol 3-phosphate (MNXM145697)
Not balanced or not checked.

The same reaction in each source database:
- BiGG PLDAGAT1801819Z18111Z3 (Phospholipid: diacylglycerol acyltransferase (18:1(11Z))): 1-octadec-9-enoyl-sn-glycerol 3-phosphate + Triacylglycerol (18:0/18:1(9Z)/18:1(11Z)) = 1,2-Diacyl-sn-glycerol (1-octadecanoyl,2-(9Z)-octadecenoyl, 18:0/18:1(9Z)) + 1-(9Z)-octadecenoyl,2-(11Z)-octadecenoyl-sn-glycerol 3-phosphate
